SBNO2: pathway-derived functional interactions
Reactome functional interaction network. Organism: Homo sapiens.

SBNO2 is acted on by [expression control] ELF1, MYC, STAT1, STAT3, ZNF263.